Organism: Acinetobacter baumannii (strain SDF)

Sub-pathway: 5-amino-6-(D-ribitylamino)uracil from GTP
Step 1 of 4: GTP cyclohydrolase-2, gene ribA (ABSDF0388), UniProt B0VQB7, EC 3.5.4.25
  GTP + 4 H2O = 2,5-diamino-6-hydroxy-4-(5-phosphoribosylamino)-pyrimidine + formate + 2 phosphate + 3 H(+) [RHEA:23704]
  Cofactors: Zn(2+)
  Evidence for the pathway: by sequence model

Sub-pathway: riboflavin from 2-hydroxy-3-oxobutyl phosphate and 5-amino-6-(D-ribitylamino)uracil
Step 1 of 2: 6,7-dimethyl-8-ribityllumazine synthase, gene ribH (ABSDF3572), UniProt B0VPU0, EC 2.5.1.78
  (2S)-2-hydroxy-3-oxobutyl phosphate + 5-amino-6-(D-ribitylamino)uracil = 6,7-dimethyl-8-(1-D-ribityl)lumazine + phosphate + 2 H2O + H(+) [RHEA:26152]
  Function: Catalyzes the formation of 6,7-dimethyl-8-ribityllumazine by condensation of 5-amino-6-(D-ribitylamino)uracil with 3,4-dihydroxy-2-butanone 4-phosphate. This is the penultimate step in the biosynthesis of riboflavin.
  Evidence for the pathway: by sequence model

Pathway: riboflavin biosynthesis (cofactor biosynthesis) in Acinetobacter baumannii (strain SDF).
